# Galactoside alpha-(1,2)-fucosyltransferase 2 (gene FUT2, UniProt O77485, HMDBP13567); also called Alpha(1,2)FT 2, Fucosyltransferase 2, GDP-L-fucose:beta-D-galactoside 2-alpha-L-fucosyltransferase 2, Type 1 galactoside alpha-(1,2)-fucosyltransferase FUT2, Type 2 galactoside alpha-(1,2)-fucosyltransferase FUT2

Organism: Pan troglodytes
EC: 2.4.1.69, 2.4.1.344
Specific function: Catalyzes the transfer of L-fucose, from a guanosine diphosphate-beta-L-fucose, to the terminal galactose on both O- and N-linked glycans chains of cell surface glycoproteins and glycolipids and the resulting epitope regulates several processes such as cell-cell interaction including host-microbe interaction, cell surface expression and cell proliferation. Preferentially fucosylates gangliosides GA1 and GM1 in the antrum, cecum and colon and in the female reproductive organs. Fucosylated host glycoproteins or glycolipids mediate interaction with intestinal microbiota influencing its composition. Creates a soluble precursor oligosaccharide FuC-alpha ((1,2)Galbeta-) called the H antigen which is an essential substrate for the final step in the soluble ABO blood group antigen synthesis pathway.
Domains: Glyco_transf_11 (PF01531)

## Pathways
Glycosphingolipid biosynthesis - globo and isoglobo series (map00603); Glycosphingolipid biosynthesis - lacto and neolacto series (map00601); protein glycosylation

## Associated metabolites
Globo-H

## Gene Ontology
Biological process: regulation of cell adhesion; glycolipid metabolic process; fucosylation; regulation of endothelial cell proliferation; carbohydrate metabolic process; protein glycosylation
Cellular component: Golgi cisterna membrane; integral to membrane
Molecular function: alpha-(1,2)-fucosyltransferase activity; galactoside 2-alpha-L-fucosyltransferase activity

## References
PMID 10723735